MNXR180602: photosystem I

Reaction: 2 Plastocyanin(Cu+) + 2 hn + an oxidized ferredoxin [iron-sulfur] cluster = 2 Plastocyanin(Cu2+) + a reduced ferredoxin [iron-sulfur] cluster
Not balanced or not checked.
Compounds:
- Plastocyanin(Cu+) (MNXM145921; biggM:pcrd)
- hn (MNXM162292; keggC:C00205)
- an oxidized ferredoxin [iron-sulfur] cluster (MNXM178; metacycM:Oxidized-ferredoxins), Fe2S2*8, charge 2, SMILES [*][*][Fe+3]1([*][*])[S-2][Fe+3]([*][*])([*][*])[S-2]1
- Plastocyanin(Cu2+) (MNXM145922; biggM:pcox)
- a reduced ferredoxin [iron-sulfur] cluster (MNXM169; metacycM:Reduced-ferredoxins), Fe2S2*8, charge 1, SMILES [*][*][Fe+2]1([*][*])[S-2][Fe+3]([*][*])([*][*])[S-2]1

The same reaction in each source database:
- ModelSEED rxn34263 (photosystem I; R_PSI): Oxidizedferredoxin + 2 hn + 2 Plastocyanin(Cu+) = Reducedferredoxin + 2 Plastocyanin(Cu2+)
